MNXR166785: phospholipid methyltransferase

Reaction: S-adenosyl-L-homocysteine + H(+) + a 1,2-diacyl-sn-glycero-3-phospho-N,N-dimethylethanolamine = S-adenosyl-L-methionine + a 1,2-diacyl-sn-glycero-3-phospho-N-methylethanolamine
Mass and charge balanced.
Compounds:
- S-adenosyl-L-homocysteine (MNXM1102167; chebi:57856), C14H20N6O5S, charge 0, SMILES NC1=NC=NC2=C1N=CN2[C@@H]1O[C@H](CSCC[C@H]([NH3+])C(=O)[O-])[C@@H](O)[C@H]1O
- H(+) (MNXM1; mnx:PROTON), H, charge 1, SMILES [H+]
- a 1,2-diacyl-sn-glycero-3-phospho-N,N-dimethylethanolamine (MNXM32125; chebi:64572), C9H16NO8P*2, charge 0, SMILES [*]C(=O)OC[C@H](COP(=O)([O-])OCC[NH+](C)C)OC([*])=O
- S-adenosyl-L-methionine (MNXM1363767; chebi:59789), C15H23N6O5S, charge 1, SMILES C[S+](CC[C@H]([NH3+])C(=O)[O-])C[C@H]1O[C@@H](N2C=NC3=C2N=CN=C3N)[C@H](O)[C@@H]1O
- a 1,2-diacyl-sn-glycero-3-phospho-N-methylethanolamine (MNXM32126; chebi:64573), C8H14NO8P*2, charge 0, SMILES [*]C(=O)OC[C@H](COP(=O)([O-])OCC[NH2+]C)OC([*])=O
EC numbers: 2.1.1.71 (phosphatidyl-N-methylethanolamine N-methyltransferase)

The same reaction in each source database:
- Rhea 32735: a 1,2-diacyl-sn-glycero-3-phospho-N-methylethanolamine + S-adenosyl-L-methionine = a 1,2-diacyl-sn-glycero-3-phospho-N,N-dimethylethanolamine + S-adenosyl-L-homocysteine + H(+)
- ModelSEED rxn17432 (phospholipid methyltransferase; 2.1.1.71-RXN.c; PLMT; S-adenosyl-L-methionine:phosphatidyl-N-methylethanolamine N-methyltransferase; methyltransferase II; phosphatidyl-N-methylethanolamine N-methyltransferase; phosphatidyl-N-methylethanolamine methyltransferase; phosphatidyl-N-monomethylethanolamine methyltransferase; phosphatidylethanolamine methyltransferase I; phosphatidylmonomethylethanolamine methyltransferase): S-Adenosyl-L-methionine + CPD-405 = S-Adenosyl-homocysteine + H+ + CPD-160
- ModelSEED rxn17433 (phospholipid methyltransferase; 2.1.1.71-RXN.r; PLMT; S-adenosyl-L-methionine:phosphatidyl-N-methylethanolamine N-methyltransferase; methyltransferase II; phosphatidyl-N-methylethanolamine N-methyltransferase; phosphatidyl-N-methylethanolamine methyltransferase; phosphatidyl-N-monomethylethanolamine methyltransferase; phosphatidylethanolamine methyltransferase I; phosphatidylmonomethylethanolamine methyltransferase): S-Adenosyl-L-methionine + CPD-405 = S-Adenosyl-homocysteine + H+ + CPD-160
- ModelSEED rxn27503 (phospholipid methyltransferase; 2.1.1.71-RXN.v; PLMT; S-adenosyl-L-methionine:phosphatidyl-N-methylethanolamine N-methyltransferase; methyltransferase II; phosphatidyl-N-methylethanolamine N-methyltransferase; phosphatidyl-N-methylethanolamine methyltransferase; phosphatidyl-N-monomethylethanolamine methyltransferase; phosphatidylethanolamine methyltransferase I; phosphatidylmonomethylethanolamine methyltransferase): S-Adenosyl-L-methionine + CPD-405 = S-Adenosyl-homocysteine + H+ + CPD-160
